Ortholog: two-component system, NarL family, competent response regulator ComA
KEGG ortholog K07691
Symbol: comA

## Pathways
- Two-component system (map02020)
- Quorum sensing (map02024)

## Functional classification
- KEGG Orthology (KO) > Brite Hierarchies > Protein families: signaling and cellular processes > Two-component system
- Two-component system > NarL family > ComP-ComA (competence)

## Genes in model organisms
- Bacillus subtilis subsp. subtilis 168: comA

## Cross-references
- GO: 0000156

## References
- Comella N and Grossman AD. Conservation of genes and processes controlled by the quorum response in bacteria: characterization of genes controlled by the quorum-sensing transcription factor ComA in Bacillus subtilis. Mol Microbiol 57:1159-74 (2005) doi:10.1111/j.1365-2958.2005.04749.x
